phthiocerol biosynthesis (MetaCyc pathway; reactions matched in BKMS-react)

- no enzyme assigned: behenate + ATP + H+ = (behenoyl)adenylate + diphosphate
   note: natural substrates
   ids: MetaCyc RXN-17216
- (phenol)carboxyphthiodiolenone synthase (EC 2.3.1.292): behenoyl-[(phenol)carboxyphthiodiolenone synthase] + malonyl-CoA + (S)-methylmalonyl-CoA + NADPH + H+ = C34-carboxyphthiodiolenone-[(phenol)carboxyphthiodiolenone synthase] + NADP+ + H2O + CO2 + coenzyme A
   note: natural substrates, protein
   ids: MetaCyc RXN-17222
-  (EC 1.1.1.M11): C33-phthiotriol A + NADP+ = C33-phthiodiolone A + NADPH + H+
   note: natural substrates
   ids: MetaCyc RXN-17225
-  (EC 2.1.1.M12): S-adenosyl-L-methionine + C33-phthiotriol A = C34-phthiocerol A + S-adenosyl-L-homocysteine + H+
   note: natural substrates
   ids: MetaCyc RXN-17228
- no enzyme assigned: (behenoyl)adenylate + holo-[(phenol)carboxyphthiodiolenone synthase] = behenoyl-[(phenol)carboxyphthiodiolenone synthase] + AMP + H+
   note: natural substrates, protein
   ids: MetaCyc RXN-18544
-  (EC 3.1.2.M1): C34-carboxyphthiodiolenone-[(phenol)carboxyphthiodiolenone synthase] + H2O = C34-carboxyphthiodiolenone + holo-[(phenol)carboxyphthiodiolenone synthase] + H+
   note: natural substrates, protein
   ids: MetaCyc RXN-17265
-  (EC 1.1.1.M10): C33-phthiodiolone A + NADP+ = C33-phthiodiolenone A + NADPH + H+
   note: natural substrates
   ids: MetaCyc RXN-17231
-  (EC 4.1.1.M4): C34-carboxyphthiodiolenone + H+ = C33-phthiodiolenone A + CO2
   note: natural substrates
   ids: MetaCyc RXN-17266
Gene names in square brackets are Swiss-Prot proteins with that EC number.